LPO
Organism: Homo sapiens
Identifier: P22079
Protein name: Lactoperoxidase

Regulation collected from pathway and interaction resources:
Small molecules without a cited paper, each acts on LPO: 448537 [CancerDrugsDB]

Intercellular roles and location: ecm, extracellular, intracellular, secreted